Reaction: 3'-Phosphoadenylyl sulfate + Patuletin <-> Adenosine 3',5'-bisphosphate + Patuletin 3-sulfate (SABIO-RK)
MetaNetX Reaction: MNXR131424

Flaveria chloraefolia: flavonol 3-sulfotransferase (EC 2.8.2.25), P52836. Source: Novel flavonol 3-sulfotransferase. Purification, kinetic properties, and partial amino acid sequence (PMID 1309801).
  - Patuletin + 3'-Phosphoadenylyl sulfate => Patuletin 3-sulfate + Adenosine 3',5'-bisphosphate; tissue leaf; rate law Ordered Bi Bi; pH 6, 30 °C; concentration(Patuletin) 0 to 1e-06 M, Vmax/Km(Patuletin) 5.4 l g^-1 s^-1, Vmax 1.35e-06 katal g^-1, Km(Patuletin) 2.5e-07 M, concentration(3'-Phosphoadenylyl sulfate) 1e-06 M, concentration(unknown compound) 0 to 0.6 mg/ml